Organism: Marinomonas sp. MWYL1
Source: RegPrecise 3
Regulator type: Transcription factor
Regulation mode: activator (repressor)
Size: 1 genes in 1 operons
Method: comparative genomics reconstruction; positions are relative to the first gene's start codon

Regulated operons:
Operon PF07690
  Site: ACCTCAACTTAAGTTCAGGT at -122 (score 6.3)
  PF07690 (Mmwyl1_1994): Permease of the major facilitator superfamily

Regulon: SoxR regulon
Biological process: Superoxide stress response
Effector: Paraquat
Regulator family: MerR
Regulator locus tag: Mmwyl1_1995
Regulog: SoxR - Oceanospirillales/Alteromonadales
